# Wybutosine in tRNA(Phe)
KEGG compound C20660

Properties:
- Formula: C21H29N6O12P(C5H8O6PR)n(C5H8O6PR)n

Reactions:
- 7-[(3S)-3-Amino-3-(methoxycarbonyl)propyl]wyosine in tRNA(Phe) + S-Adenosyl-L-methionine + CO2 <=> Wybutosine in tRNA(Phe) + S-Adenosyl-L-homocysteine (R10587, EC 2.3.1.231)

Comment:
- Generic compound in reaction hierarchy
- 3'-adjacent to the anticodon (position 37) in cytoplasmic tRNA(Phe)

Cross-references:
- PubChem: 172232382
